Pathway figure: Signal pathways in systemic regulation of hepcidin
Paper: Iron Metabolism in Thalassemia and Sickle Cell Disease. Raffaella Mariani, et al. Mediterr J Hematol Infect Dis. 2009;1(1):e2009006. PMC3033158, F3
Candidate Homo sapiens genes, from OCR of the figure and alias matching: GDF15, TF, HAMP, HFE, TFR2

Caption: Signal pathways in systemic regulation of hepcidin. Many stimuli regulate expression of Hepcidin gene (HAMP) in the liver. One of the best known positive modulator is represented by Bone Morphogenetic Proteins (BMPs) that bind BMP-Receptor (BMP-R) on the surface of the hepatocyte resulting in SMAD-mediated induction of HAMP transcription. Hemojuvelin (mHJV) increases this signal acting as BMP co-receptor on the cell surface. In contrast, the soluble forms of HJV (sHJV), produced by HJV cleavage by furin at position 335, act as “decoy-receptor” competing with mHJV for the BMP ligand. Matriptase-2 (Mt2), which is activated by iron deficiency and by hypoxia, is the most potent inhibitor of hepcidin production by cleaving mHJV on hepatocyte surface and so preventing BMP-mediated hepcidin production. HAMP expression is also stimulated by inflammation, via the soluble mediator Interleukin-6 (IL6) and its specific membrane receptor (IL6-R) activating a STAT3-dependent signal pathway promoting HAMP transcription. HFE, TfR2 and TfR1 positively influence HAMP transcription in a ERK1/2 mediated way acting as a functional molecular complex on the cell surface playing a primary role in the hepatocyte sensing of circulating iron levels. Erythropoiesis, via the soluble mediator Growth Differentiation Factor 15 (GDF15) and Twisted Gastrulation (TWSG) 1, and hypoxia, via Hypoxia Inducible Factor (HIF), decrease HAMP expression (see text for further explanation).
